The Non-Classical Protein Exporter (NCPE) Family (TC 9.A.27)

Transporter Classification Database family. Class 9: Incompletely Characterized Transport Systems; subclass 9.A: Recognized transporters of unknown biochemical mechanism. Superfamily: Tetraspan Junctional Complex Protein or MARVEL (4JC) Superfamily.

Several physiologically important proteins in eukaryotes lack a classical secretory signal sequence but are secreted. Mammalian galectin-1 expressed in S. cerevisiae is exported across the yeast plasma membrane in a process that does not require the Sec (3.A.5) or Ste6p (3.A.1.206.1) system (Cleves et al., 1997). One study suggests an involvement of lipid rafts (Broquet et al., 2003). Nce102 may be an accessory subunit to an essential core component of the non-classical protein export machinery. Alternatively, its role in export may be indirect.

Fibroblast Growth Factor 2 (FGF2) has been reported to be post-translationally secreted across the plasma membranes of mammals in a process that is independent of the endoplasmic reticulum/golgi general secretion (TC #3.A.5) system. This novel system has been reconstituted in vitro in plasma membrane inside-out vesicles (Schäfer et al., 2004) and does not require ATP. Secretion of FGF2 is unidirectional and requires both integral and peripheral membrane proteins. Galectin-1 is also transported by this mechanism. More than one such process may occur (Schäfer et al., 2004). No sequence data for proteins that comprise the system are available.

Two genes (NCE1 and NCE2) involved in the NCPE pathway have been cloned from S. cerevisiae, and their products have homologues in other fungi (Cleves et al., 1996). NCE2 (173 aas) has 4 putative TMSs and may be homologous to mouse synaptogyrin (O55100; 234 aas) which also has 4 TMSs (Kedra et al., 1998). NCE1 has 53 aas.

The plasma membrane of the yeast Saccharomyces cerevisiae contains stably distributed lateral domains of specific composition and structure, termed MCC (membrane compartment of arginine permease, Can1). Accumulation of Can1 and other specific proton symporters within MCC is known to regulate the turnover of these transporters and is controlled by the presence of another MCC protein, Nce102. Loibl et al. (2010) showed that in an NCE102 deletion strain, the function of Nce102 in directing the specific permeases into MCC can be complemented by overexpression of the NCE102 homolog, FHN1 (the previously uncharacterized YGR131W protein) as well as by distant Schizosaccharomyces pombe homolog fhn1 (SPBC1685.13). This mechanism of plasma membrane organization appears to be conserved through the phylum Ascomycota. The N and C termini of Nec102 are oriented toward the cytosol. Deletion of the C terminus or even of the last 6 amino acids does not disturb protein trafficking, but it seriously affects the formation of MCC. The C-terminal part of Nce102 is necessary for localization of both Nce102 itself and Can1 to MCC and also for the formation of furrow-like membrane invaginations, the characteristic ultrastructural feature of MCC domains (Loibl et al., 2010).